AT5G41890, GDSL esterase/lipase (Arabidopsis thaliana)

Lipid-related gene in the LIPID MAPS Proteome Database (LMP010326). Gene ID 834194. UniProt Q9FJ25.

Synonyms: K16L22.18; K16L22_18
Alternate names: GDSL esterase/lipase
EC Number: 3.1.1.-
Similarity: Belongs to the 'GDSL' lipolytic enzyme family. {ECO:0000305}.
BioCyc pathways: triacylglycerol degradation
GO function: hydrolase activity, acting on ester bonds (IEA)
GO process: lipid catabolic process (IEA)
Domains: Lipase, GDSL